Schematic of S. aureus central metabolism.
Host nutrient milieu drives an essential role for aspartate biosynthesis during invasive Staphylococcus aureus infection. Aimee D. Potter, et al. Proc Natl Acad Sci U S A. 2020 Jun 2;117(22):12394-12401. PMC7275739, Fig. 1

Schematic of S. aureus central metabolism. Metabolites are indicated in bold. Red underline indicates the 12 essential biosynthetic precursors predicted for S. aureus. Genes of interest are notated in italics. Green shading indicates glycolysis/gluconeogenesis. Red shading indicates the pentose phosphate pathway. Orange shading indicates the TCA cycle. Yellow shading indicates amino acids. Blue shading indicates purine biosynthesis. AspA and GudB mediate anaplerotic reactions. Multiple arrowheads denote simplification of a multistep pathway. AMP, adenosine monophosphate; DHAP, dihydroxyacetone; F16bP, fructose 1,6-bisphosphate; F6P, fructose-6-phosphate; G13bP, 1,3-bisphosphoglycerate; G2P, 2-phosphoglycerate; G3P, 3-phosphoglycerate; G6P, glucose-6-phosphate; Ga3P, glyceraldehyde 3-phosphate; GMP, guanosine monophosphate; IMP, inosine monophosphate; PEP, phosphoenolpyruvate.

Automatic matches of the figure's words to Homo sapiens gene names (unchecked): PAEP, PHKA2, PDHA1, MFAP1, PURB, THADA, NT5C2, BRAP, ASPA
